Relations of Homo sapiens EOLA2-DT in Comparative Toxicogenomics Database, through Pathway Commons
This database curates links between chemicals and genes. Its gene-to-gene pairs are inferred by rule, often only because both genes are linked to the same chemical, so the cited papers may not show a direct effect.

EOLA2-DT has its expression controlled by NOG [PMID 27188386].
EOLA2-DT is affected by N,N-diethyl-m-toluamide [PMID 28991164]; acrylamide [PMID 32763439]; aristolochic acid A [PMID 33212167]; belinostat [PMID 27188386]; benzo[a]pyrene [PMID 27901495]; dorsomorphin [PMID 27188386]; entinostat [PMID 26272509, 27188386]; fipronil [PMID 28991164]; gold molecular entity [PMID 34973136]; methylmercury chloride [PMID 28001369]; nickel atom [PMID 24768652, 25583101]; sodium arsenite [PMID 34032870]; valproic acid [PMID 24935251, 26272509, 27188386].